ZDB-PUB-161204-10
GO-CAM causal activity model. Organism: Danio rerio.
Gene products: net1, pak1

Activities:
1. guanyl-nucleotide exchange factor activity, enabled by net1 [author statement supported by traceable reference: PMID 27910850]
   directly positively regulates (+) step 2 (pak1 protein kinase activity) [mutant phenotype: PMID 27910850]

2. protein kinase activity, enabled by pak1 [mutant phenotype: PMID 27910850]
   is causally upstream of, positive effect (+) step 3 (canonical Wnt signaling pathway) [mutant phenotype: PMID 27910850]

3. canonical Wnt signaling pathway
   part of: dorsal/ventral axis specification [PMID 27910850]